One subsystem of OptFlux repository model iCyp752, a genome-scale metabolic model of an organism that the file does not name: 2 reactions and 2 genes.
The model file names no subsystems; reactions are grouped by the subsystem or pathway that their identifiers have in BiGG, VMH, KEGG or MetaCyc, so a group may be only a fragment of its pathway.

reaction | equation | compartment | EC | gene rule | PMID
L-Aspartate 1-carboxy-lyase | L-Aspartate + H+ -> CO2 + beta-Alanine | cytosol | 4.1.1.11 | PCC8801_1838 | -
(R)-Pantoate:beta-alanine ligase (AMP-forming) | ATP + beta-Alanine + Pantoate -> H+ + PPi + AMP + PAN | cytosol | 6.3.2.1 | PCC8801_1080 | -

Subsystem: beta-Alanine metabolism